C1x-C2x:*-*:C1x+C1z-C2x+C1z; C1x-C2x:*-*:C1x+C5x-C2x+C5x
KEGG reaction class RC00991 (atom-type changes at the reaction centre, the different atoms and the matched atoms)

Substrate-product pairs
- 3-Oxosteroid / 3-Oxo-Delta1-steroid
- alpha-Santonin / 1,2-Dihydrosantonin
- Androstenedione / Androsta-1,4-diene-3,17-dione

Reactions
- 3-Oxosteroid + Acceptor <=> 3-Oxo-Delta1-steroid + Reduced acceptor (R03748)
- 1,2-Dihydrosantonin + NADP+ <=> alpha-Santonin + NADPH + H+ (R03883)
- 1,2-Dihydrosantonin + NAD+ <=> alpha-Santonin + NADH + H+ (R03882)
- Androstenedione + Acceptor <=> Androsta-1,4-diene-3,17-dione + Reduced acceptor (R09884)
